Defective PGM1 causes CDG1t

Organism: Homo sapiens
Source: Reactome R-HSA-5609974

Phosphoglucomutases 1 and 2 (PGM1, 2) are involved in the cytosolic biosynthesis of nucleotide sugars needed for glycan biosynthesis, specifically, the isomerisation of glucose-6-phosphate (G6P) into glucose-1-phosphate (G1P). Defects in PGM1 can cause congenital disorder of glycosylation 1t (CDG1t, now known as PGM1-CDG; MIM:614921), a broad spectrum disorder characterised by under-glycosylated serum glycoproteins (Timal et al. 2012, Tegtmeyer et al. 2014). CDGs result in a wide variety of clinical features such as defects in nervous system development, psychomotor retardation, dysmorphic features, hypotonia, coagulation disorders, and immunodeficiency.
PMID: 24499211, 22492991

Parent pathway: Diseases associated with glycosylation precursor biosynthesis

Steps:

1. Defective PGM1 does not isomerise G6P to G1P
Failed reaction: it does not take place, and no products form. Normal inputs: G6P
Compartment: cytosol
Defective catalyst: PGM1 mutants:Mg2+, lacking its normal phosphoglucomutase activity (EC 5.4.2.2)
Cytosolic phosphoglucomutase (PGM) catalyses the reversible conversion of glucose 6-phosphate (G6P) to glucose 1-phosphate (G1P), both precursor intermediates in glucose metabolism and protein glycosylation processes. Defects in PGM1 can cause Congenital disorder of glycosylation 1t (CDG1t, now known as PGM1-CDG; MIM:614921), a broad spectrum disorder characterised by under-glycosylated serum glycoproteins (Timal et al. 2012, Tegtmeyer et al. 2014). CDGs result in a wide variety of clinical features such as defects in nervous system development, psychomotor retardation, dysmorphic features, hypotonia, coagulation disorders, and immunodeficiency. Mutations that cause almost complete loss of PGM1 activity include T115A, N38Y, D62H, D263Y and R221Vfs*13 (Tegtmeyer et al. 2014).
Where:
  G6P = alpha-D-glucose 6-phosphate(2-)
  PGM1 mutants:Mg2+ = complex of Mg2+, PGM1 mutants
  PGM1 mutants = any of PGM1 D263Y, PGM1 D62H, PGM1 N38Y, PGM1 R221Vfs*13, PGM1 T115A
  PGM1 R221Vfs*13: with Replacement of residues 221 to 233
PMID: 24499211, 22492991

Genes (1): PGM1